WDPCP (Homo sapiens): relations recorded in Comparative Toxicogenomics Database
This database curates links between chemicals and genes. Its gene-to-gene pairs are inferred by rule, often only because both genes are linked to the same chemical, so the cited papers may not show a direct effect.

WDPCP has its expression controlled by NOG [PMID 27188386].
WDPCP is affected by N(alpha)-methyl-L-tryptophan [PMID 31054353]; O-methyleugenol [PMID 32234424]; aflatoxin B1 [PMID 21641981, 27153756]; all-trans-retinoic acid [PMID 33167477]; aristolochic acid A [PMID 33212167]; benzo[a]pyrene [PMID 21632981]; butanal [PMID 26079696]; cisplatin [PMID 22023808, 27392435]; dorsomorphin [PMID 27188386]; sunitinib [PMID 31533062]; urethane [PMID 28818685]; valproic acid [PMID 23179753, 25979313, 26272509, 27188386, 29154799].